UMP biosynthesis via de novo pathway in Methanococcus maripaludis (strain DSM 14266 / JCM 13030 / NBRC 101832 / S2 / LL)

Class: Pyrimidine metabolism

Sub-pathway: (S)-dihydroorotate from bicarbonate
Step 1 of 3: Carbamoyl phosphate synthase small chain, gene carA (MMP1589), UniProt Q6LWW5, EC 6.3.5.5
  hydrogencarbonate + L-glutamine + 2 ATP + H2O = carbamoyl phosphate + L-glutamate + 2 ADP + phosphate + 2 H(+) [RHEA:18633]
  L-glutamine + H2O = L-glutamate + NH4(+) [RHEA:15889]
  Function: Small subunit of the glutamine-dependent carbamoyl phosphate synthetase (CPSase). CPSase catalyzes the formation of carbamoyl phosphate from the ammonia moiety of glutamine, carbonate, and phosphate donated by ATP, constituting the first step of 2 biosynthetic pathways, one leading to arginine and/or urea and the other to pyrimidine nucleotides. The small subunit (glutamine amidotransferase) binds and cleaves glutamine to supply the large subunit with the substrate ammonia.
  Evidence for the pathway: by sequence model
Step 2 of 3: Aspartate carbamoyltransferase catalytic subunit, gene pyrB (MMP1659), UniProt Q6LWQ0, EC 2.1.3.2
  carbamoyl phosphate + L-aspartate = N-carbamoyl-L-aspartate + phosphate + H(+) [RHEA:20013]
  Function: Catalyzes the condensation of carbamoyl phosphate and aspartate to form carbamoyl aspartate and inorganic phosphate, the committed step in the de novo pyrimidine nucleotide biosynthesis pathway.
  Evidence for the pathway: by sequence model

Sub-pathway: UMP from orotate
Step 1 of 2: Orotate phosphoribosyltransferase, gene pyrE (MMP1492), UniProt Q6LX60, EC 2.4.2.10
  orotidine 5'-phosphate + diphosphate = orotate + 5-phospho-alpha-D-ribose 1-diphosphate [RHEA:10380]
  Cofactors: Mg(2+)
  Evidence for the pathway: by sequence model
Step 2 of 2: Orotidine 5'-phosphate decarboxylase, gene pyrF (MMP0602), UniProt Q6LZM2, EC 4.1.1.23
  orotidine 5'-phosphate + H(+) = UMP + CO2 [RHEA:11596]
  Function: Catalyzes the decarboxylation of orotidine 5'-monophosphate (OMP) to uridine 5'-monophosphate (UMP).
  Evidence for the pathway: by sequence model
